dihydrosanguinarine
Homo sapiens, Comparative Toxicogenomics Database, MeSH C501843

Dihydrosanguinarine results in increased activity of protein:
- CASP3, CASP9 (PMID 19346183)
